Text mining of the figure suggests these Homo sapiens genes: TG, PC, PNPLA2, DGAT2, DGKZ, CHKB, AGPAT4, PCYT1A, PLPP1, CDS1, CDA, CDIPT, PGP, CRLS1

Caption: Manual multiomic mapping of protein, transcript, metabolite, and lipid measurements to a single pathway illustrates inherent complexities of small molecule pathway analysis. Log2 fold-change (log2FC) values calculated between the “Primitive” and “Committed” AML tumor classifications across transcriptomics, proteomics, metabolomics, and lipidomics measurements mapped to the “glycerolipids and glycerophospholipids” pathway from WikiPathways (https://www.wikipathways.org/pathways/WP4722). (a) Network visualization of pathway depicts round nodes as proteins, which may have corresponding transcript (outer ring) and/or protein (inner ring) log2FC values, square nodes represent metabolite log2FC values with corresponding HILIC measurement (inner circle), and/or RP measurement (outer ring), hexagon nodes represent lipid class measurements with counts of individual lipid species that map to each node included when available, and edges between all nodes represent directional relationships in the metabolic pathway (e.g. substrate to enzyme or enzyme to product). Log2FCs for individual lipid species representing the top 20 up- and down-regulated members of a lipid class are plotted around the margins of the network visualization for selected lipid classes: (b) triacylglycerols, TGs; (c) diacylglycerols, DGs; (d) lysophosphatidylcholines, LPCs; (e) phosphatidylethanolamines, PEs; (f) phosphatidylglycerols, PGs; (g) lysophosphatidylethanolamines, LPEs; and (h) phosphatidylcholines, PCs
Paper: Assessing current capabilities for incorporating lipidomics in multiomics data integration. Dylan H Ross, et al. Brief Bioinform. 2026 May;27(3). PMC13273573, F4
Pathway figure: Manual multiomic mapping of protein, transcript, metabolite, and lipid measurements to a single pathway illustrates inherent complexities of small molecule pathway analysis
